A biosynthetic gene cluster
Organism: Streptomyces sp. Mg1 (NCBI taxon 465541)
Biosynthetic class: PKS, Type I
Locus: CP011664.1, positions 1061319-1236790. Evidence linking the locus to the compound: Knock-out studies
Annotation: completeness complete, quality questionable.

Genes, in cluster order
- lnyT (M444_04750, AKL64821.1): agmatinase
- lnyS (M444_04755, AKL64822.1): methylmalonyl-CoA carboxyltransferase. predicted role: biosynthetic, additional
- lnyR (M444_04760, AMB20391.1): transcriptional regulator. predicted role: regulatory
- lnyQ (M444_04765, AKL64823.1): metallophosphoesterase
- lnyP (M444_04770, AKL64824.1): 4'-phosphopantetheinyl transferase. predicted role: biosynthetic, additional; domain order ACPS
- lnyO (M444_04775, AKL64825.1): amine oxidase
- lnyN (M444_04780, AKL64826.1): acyl--CoA ligase. predicted role: biosynthetic, additional; domain order AMP-binding
- lnyM (M444_04785, AKL69762.1): thioesterase. predicted role: biosynthetic, additional; domain order Thioesterase
- lnyL (M444_04790, AMB20392.1): glucose-1-phosphate thymidylyltransferase. predicted role: biosynthetic, additional; domains NTP_transf_3
- lnyK (M444_04795, AKL64827.1): daunorubicin ABC transporter ATPase. predicted role: transport
- lnyJ (M444_04800, AKL69763.1): ABC transporter. predicted role: transport
- lnyI (M444_04805, AKL64828.1): ACP S-malonyltransferase. predicted role: biosynthetic, additional; domain order PKS_AT
- lnyHI (M444_04810, AMB20393.1): polyketide synthase. predicted role: biosynthetic; domain order PKS_Docking_Nterm - PKS_KS(Modular-KS) - PKS_AT - PKS_DH - PKS_KR - PKS_PP - PKS_KS(Modular-KS) - PKS_AT - PKS_DH - PKS_KR - PKS_PP - PKS_KS(Modular-KS) - PKS_AT - PKS_DH - PKS_KR - PKS_PP - Thioesterase
- lnyHH (M444_04815, AKL64829.1): polyketide synthase. predicted role: biosynthetic; domain order PKS_Docking_Nterm - PKS_KS(Modular-KS) - PKS_AT - PKS_DH - PKS_KR - PKS_PP - PKS_KS(Modular-KS) - PKS_AT - PKS_DH - PKS_ER - PKS_KR - ACP - PKS_KS(Modular-KS) - PKS_AT - PKS_DH - PKS_KR - PKS_PP - PKS_KS(Modular-KS) - PKS_AT - PKS_DH - PKS_KR - PKS_PP - PKS_Docking_Cterm
- lnyHG (M444_04820, AKL64830.1): polyketide synthase. predicted role: biosynthetic; domain order PKS_Docking_Nterm - PKS_KS(Modular-KS) - PKS_AT - PKS_KR - PKS_PP - PKS_KS(Modular-KS) - PKS_AT - PKS_KR - PKS_PP - PKS_Docking_Cterm
- lnyHF (M444_04825, AKL64831.1): polyketide synthase. predicted role: biosynthetic; domain order PKS_Docking_Nterm - PKS_KS(Modular-KS) - PKS_AT - PKS_DH - PKS_KR - PKS_PP - PKS_KS(Modular-KS) - PKS_AT - PKS_DH - PKS_KR - PKS_PP - PKS_KS(Modular-KS) - PKS_AT - PKS_DH - PKS_KR - PKS_PP - PKS_Docking_Cterm
- lnyHE (M444_04830, AMB20394.1): polyketide synthase. predicted role: biosynthetic; domain order PKS_Docking_Nterm - PKS_KS(Modular-KS) - PKS_AT - PKS_KR - PKS_PP - PKS_KS(Modular-KS) - PKS_AT - PKS_DH - PKS_KR - PKS_PP - PKS_KS(Modular-KS) - PKS_AT - PKS_DH - PKS_KR - PKS_PP - PKS_Docking_Cterm
- lnyHD (M444_04835, AKL64832.1): polyketide synthase. predicted role: biosynthetic; domain order PKS_Docking_Nterm - PKS_KS(Modular-KS) - PKS_AT - PKS_KR - ACP - PKS_Docking_Cterm
- lnyHC (M444_04840, AKL64833.1): polyketide synthase. predicted role: biosynthetic; domain order PKS_KS(Modular-KS) - PKS_AT - PKS_DH - PKS_KR - PKS_PP - PKS_KS(Modular-KS) - PKS_AT - PKS_KR - ACP - PKS_KS(Modular-KS) - PKS_AT - PKS_KR - PKS_PP - PKS_KS(Modular-KS) - PKS_AT - PKS_DH - PKS_KR - PKS_PP - PKS_Docking_Cterm
- lnyHB (M444_04845, AKL69764.1): polyketide synthase. predicted role: biosynthetic; domain order PKS_Docking_Nterm - PKS_KS(Modular-KS) - PKS_AT - PKS_DH - PKS_KR - ACP - PKS_KS(Modular-KS) - PKS_AT - PKS_KR - ACP - PKS_Docking_Cterm
- lnyHA (M444_04850, AKL64834.1): polyketide synthase. predicted role: biosynthetic; domain order PKS_PP - PKS_KS(Modular-KS) - PKS_AT - PKS_KR - PKS_PP - PKS_KS(Modular-KS) - PKS_AT - PKS_KR - PKS_PP - PKS_KS(Modular-KS) - PKS_AT - PKS_DH - PKS_KR - ACP - PKS_KS(Modular-KS) - PKS_AT - PKS_KR - ACP - PKS_KS(Modular-KS) - PKS_AT - PKS_DH - PKS_KR - ACP - PKS_KS(Modular-KS) - PKS_AT - PKS_KR - ACP - PKS_KS(Modular-KS) - PKS_AT - PKS_KR - ACP - PKS_Docking_Cterm
- lnyG (M444_04855, AKL64835.1): membrane protein
- lnyF (M444_04860, AKL69765.1): membrane protein
- lnyE (M444_04865, AKL64836.1): LnyE
- lnyD (M444_04870, AKL64837.1): histidine kinase. predicted role: regulatory
- lnyC (M444_04875, AKL69766.1): LuxR family transcriptional regulator. predicted role: regulatory
- lnyB (M444_04880, AKL69767.1): transcriptional regulator. predicted role: regulatory

Assembly line
Module 1 on lnyHA (PKS modular): ketosynthase - acyltransferase - ketoreductase (stereochemistry B) - ACP - ACP
Module 2 on lnyHA (PKS modular): ketosynthase - acyltransferase - ketoreductase (stereochemistry B) - ACP
Module 3 on lnyHA (PKS modular): ketosynthase - acyltransferase - dehydratase - ketoreductase (stereochemistry B) - ACP
Module 4 on lnyHA (PKS modular): ketosynthase - acyltransferase - ketoreductase (stereochemistry B) - ACP
Module 5 on lnyHA (PKS modular): ketosynthase - acyltransferase - dehydratase - ketoreductase (stereochemistry B) - ACP
Module 6 on lnyHA (PKS modular): ketosynthase - acyltransferase - ketoreductase (stereochemistry B) - ACP
Module 7 on lnyHA (PKS modular): ketosynthase - acyltransferase - ketoreductase (stereochemistry A) - ACP
Module 8 on lnyHB (PKS modular): ketosynthase - acyltransferase - dehydratase - ketoreductase (stereochemistry B) - ACP
Module 9 on lnyHB (PKS modular): ketosynthase - acyltransferase - ketoreductase (stereochemistry A) - ACP
Module 10 on lnyHC (PKS modular): ketosynthase - acyltransferase - dehydratase - ketoreductase (stereochemistry B) - ACP
Module 11 on lnyHC (PKS modular): ketosynthase - acyltransferase - ketoreductase (stereochemistry B) - ACP
Module 12 on lnyHC (PKS modular): ketosynthase - acyltransferase - ketoreductase (stereochemistry B) - ACP
Module 13 on lnyHC (PKS modular): ketosynthase - acyltransferase - dehydratase - ketoreductase (stereochemistry B) - ACP
Module 14 on lnyHD (PKS modular): ketosynthase - acyltransferase - ketoreductase - ACP
Module 15 on lnyHE (PKS modular): ketosynthase - acyltransferase - ketoreductase (stereochemistry B) - ACP
Module 16 on lnyHE (PKS modular): ketosynthase - acyltransferase - dehydratase - ketoreductase (stereochemistry B) - ACP
Module 17 on lnyHE (PKS modular): ketosynthase - acyltransferase - dehydratase - ketoreductase (stereochemistry B) - ACP
Module 18 on lnyHF (PKS modular): ketosynthase - acyltransferase - dehydratase - ketoreductase (stereochemistry B) - ACP
Module 19 on lnyHF (PKS modular): ketosynthase - acyltransferase - dehydratase - ketoreductase (stereochemistry B) - ACP
Module 20 on lnyHF (PKS modular): ketosynthase - acyltransferase - dehydratase - ketoreductase (stereochemistry B) - ACP
Module 21 on lnyHG (PKS modular): ketosynthase - acyltransferase - ketoreductase (stereochemistry B) - ACP
Module 22 on lnyHG (PKS modular): ketosynthase - acyltransferase - ketoreductase (stereochemistry B) - ACP
Module 23 on lnyHH (PKS modular): ketosynthase - acyltransferase - dehydratase - ketoreductase (stereochemistry B) - ACP
Module 24 on lnyHH (PKS modular): ketosynthase - acyltransferase - dehydratase - enoylreductase - ketoreductase (stereochemistry B) - ACP
Module 25 on lnyHH (PKS modular): ketosynthase - acyltransferase - dehydratase - ketoreductase (stereochemistry B) - ACP
Module 26 on lnyHH (PKS modular): ketosynthase - acyltransferase - dehydratase - ketoreductase (stereochemistry B) - ACP
Module 27 on lnyHI (PKS modular): ketosynthase - acyltransferase - dehydratase - ketoreductase (stereochemistry B) - ACP
Module 28 on lnyHI (PKS modular): ketosynthase - acyltransferase - dehydratase - ketoreductase (stereochemistry B) - ACP
Module 29 on lnyHI (PKS modular): ketosynthase - acyltransferase - dehydratase - ketoreductase (stereochemistry B) - thioesterase - ACP

References: doi:10.1039/P19960002315, doi:10.1016/j.chembiol.2017.08.008, doi:10.1371/journal.pgen.1005722, doi:10.1038/s41429-017-0005-z

This cluster makes linearmycin A, linearmycin B, linearmycin C (MIBiG BGC0002072).

Compounds
- linearmycin A: C64H101NO16, 1139.7120 Da; SMILES CC(/C=C/CC/C=C/C=C/C=C/C=C(\C)/C(=O)O)C(C(C)C(/C=C/C=C/C=CC=C/C=C/CC(C(C)C(=O)CC(CC(CC(/C=C/CC(CC(CC(CC(/C=C/CC(/C=C/CC(CC(CCCN)O)O)O)O)O)O)O)O)O)O)O)O)O; bioactivity: Antibiotic (antibacterial); structure evidence: NMR [doi:10.1039/P19960002315]; Mass spectrometry [doi:10.1039/P19960002315, doi:10.1016/j.chembiol.2017.08.008]; database ids pubchem:341715773, npatlas:NPA005259
- linearmycin B: C66H103NO16, 1165.7277 Da; SMILES CC(/C=C/CC/C=C/C=C/C=C/C=C/C=C(\C)/C(=O)O)C(C(C)C(/C=C/C=C/C=C/C=C/C=C/CC(C(C)C(=O)CC(CC(CC(/C=C/CC(CC(CC(CC(/C=C/CC(/C=C/CC(CC(CCCN)O)O)O)O)O)O)O)O)O)O)O)O)O; bioactivity: Antibiotic (antibacterial); structure evidence: NMR [doi:10.1039/P19960002315, doi:10.1371/journal.pgen.1005722, doi:10.1016/j.chembiol.2017.08.008]; Mass spectrometry [doi:10.1371/journal.pgen.1005722, doi:10.1016/j.chembiol.2017.08.008]; database ids pubchem:10328913, npatlas:NPA005208
- linearmycin C: C67H105NO16, 1179.7433 Da; SMILES CC(/C=C/CC/C=C/C=C/C=C/C=C/C=C(\C)/C(=O)O)C(C(C)C(/C=C/C=C/C=C/C=C/C=C/CC(C(C)C(=O)CC(CC(CC(/C=C/CC(CC(CC(CC(/C=C/CC(/C=C/CC(CC(CCCCN)O)O)O)O)O)O)O)O)O)O)O)O)O; bioactivity: Other; structure evidence: NMR [doi:10.1016/j.chembiol.2017.08.008]; Mass spectrometry [doi:10.1016/j.chembiol.2017.08.008]; database ids pubchem:139590153, npatlas:NPA022820